MNXR193804: reaction in the MetaNetX namespace

Reaction: PMF [side 1] + beta-D-GlcNAc46Pyr-(1->3)-beta-L-Rha-(1->4)-alpha-D-GlcNAc-PP-Und [side 2] = PMF [side 2] + beta-D-GlcNAc46Pyr-(1->3)-beta-L-Rha-(1->4)-alpha-D-GlcNAc-PP-Und [side 1]
Mass and charge balanced. Transport between compartments.
Compounds:
- PMF (MNXM01; mnx:PMF), H, charge 1, SMILES [H+]
- beta-D-GlcNAc46Pyr-(1->3)-beta-L-Rha-(1->4)-alpha-D-GlcNAc-PP-Und (MNXM1132847; metacycM:CPD-24298), C80H127N2O23P2, charge -3, SMILES CC(=O)N[C@H]1[C@@H](OP(=O)([O-])OP(=O)([O-])OC/C=C(/C)CC/C=C(/C)CC/C=C(/C)CC/C=C(/C)CC/C=C(/C)CC/C=C(/C)CC/C=C(/C)CC/C=C(/C)CC/C=C(\C)CC/C=C(\C)CCC=C(C)C)O[C@H](CO)[C@@H](O[C@H]2O[C@@H](C)[C@H](O)[C@@H](O[C@@H]3O[C@@H]4CO[C@@](C)(C(=O)[O-])O[C@H]4[C@H](O)[C@H]3NC(C)=O)[C@H]2O)[C@@H]1O
EC numbers: 7.5.99.a

The same reaction in each source database:
- MetaCyc RXN-22299: beta-D-GlcNAc46Pyr-(1->3)-beta-L-Rha-(1->4)-alpha-D-GlcNAc-PP-Und [inside] + H+ [outside] => beta-D-GlcNAc46Pyr-(1->3)-beta-L-Rha-(1->4)-alpha-D-GlcNAc-PP-Und [outside] + H+ [inside]
